Organism: Rattus norvegicus
Source: CORUM
Cell line: trachea, respiratory epithelial cells
Purification: coimmunoprecipitation
Reference: PMID 23891469

Subunits (2):
- Dnaaf11 (dynein axonemal assembly factor 11): Leucine rich repeat containing 6
- Zmynd10 (zinc finger, MYND-type containing 10): Zinc finger MYND domain-containing protein 10

Complex: Lrrc6-Zmynd10 complex
The protein complex including ZMYND10 and LRRC6 is involved in transcriptional regulation of some dynein components (PMID:23891469)
Functions: regulation of transcription, DNA-templated; centriole; regulation of motile cilium assembly; axonemal dynein complex assembly
Disease: OMIM:615444 Ciliary dyskinesia, primary, 22 (PMID:23891469)
